Organism: Homo sapiens
Source: CollecTRI
Content: signed transcription factor to target gene interactions collected from curated and text-mined resources

Targets with no sign in the literature, counted as activated by default (2):
- CCND1 (cyclin D1): TRRUST; PMID 22467868
- CDC25A (cell division cycle 25A): TRRUST; PMID 22467868

Transcription factor: LIN28A (lin-28 RNA binding posttranscriptional regulator A)
